EC 5.4.4.2: isochorismate synthase (BRENDA) (part 2 of 3)
Reaction: chorismate = isochorismate

Protein in Pseudomonas aeruginosa: pchA (Q51508) [Gaille 2003, Svarcova 2015]; gene pchA [Meneely 2013]; studied in [Lamb 2011]
Reaction and mechanism in Pseudomonas aeruginosa: chorismate = isochorismate (general acid-general base catalysis with a lysine as the base and a glutamic acid as the acid, in reverse protonation states and with a conformational or binding step as the slow step) [Meneely 2013]; chorismate = isochorismate (isochorismate synthase performs a 1,5-displacement mechanism during the chorismate conversion to intermediates through the use of a nucleophile, which is water in the case of isochorismate synthase, but might also be possible with ammonia. The hydroxyl group in the isochorismate is generated from water and not through an intramolecular rearrangement) [Svarcova 2015]
Natural substrates and products in Pseudomonas aeruginosa: Chorismate <=> Isochorismate (first enzyme of pyochelin biosynthesis) [Gaille 2003]; Chorismate <=> Isochorismate [Meneely 2013, Lamb 2011]; isochorismate <=> chorismate [Svarcova 2015]
Substrates and products in Pseudomonas aeruginosa: Chorismate <=> Isochorismate [Gaille 2003]
Metals and ions in Pseudomonas aeruginosa: Mg2+ (strictly required for activity) [Gaille 2003]; Mg2+ (required) [Meneely 2013]; Mg2+ (required, chelated by residues D310, E313, and H348) [Lamb 2011]; Mg2+ (strongly dependent on, magnesium ions interact with chorismate in the active site, forming a magnesium-coordinated transition state during the reaction) [Svarcova 2015]
Inhibitors (-) in Pseudomonas aeruginosa: (4R,5R)-5-[(1-carboxyethenyl)oxy]-4-hydroxycyclohex-1-ene-1-carboxylic acid [Svarcova 2015]; (4R,5R,6S)-6-amino-5-[(1-carboxyethenyl)oxy]-4-hydroxycyclohex-1-ene-1-carboxylic acid [Svarcova 2015]; (4R,5S,6S)-4-amino-5-[(1-carboxyethenyl)oxy]-6-hydroxycyclohex-1-ene-1-carboxylic acid [Svarcova 2015]; (4R,5S,6S)-5-[(1-carboxyethenyl)oxy]-4,6-dihydroxycyclohex-1-ene-1-carboxylic acid [Svarcova 2015]; inhibitor structure-function relationship and molecular docking [Svarcova 2015]
KM in Pseudomonas aeruginosa: 0.0045 mM for chorismate [Gaille 2003]; steady state kinetic analysis [Meneely 2013]; 0.0009 mM for chorismate (pH 7.5, 25°C, wild-type enzyme) [Meneely 2013]; 0.012 mM for chorismate (pH 7.5, 25°C, mutant E313Q) [Meneely 2013]; 0.017 mM for chorismate (pH 7.5, 25°C, mutant E313A) [Meneely 2013]; 0.021 mM for chorismate (pH 7.5, 25°C, mutant K221A) [Meneely 2013]
kcat in Pseudomonas aeruginosa: 0.72 s-1 for chorismate [Gaille 2003]; 6.08 s-1 for chorismate [Gaille 2003]; 0.0455 s-1 for chorismate (pH 7.5, 25°C, mutant K221A) [Meneely 2013]; 0.108 s-1 for chorismate (pH 7.5, 25°C, mutant E313A) [Meneely 2013]; 0.75 s-1 for chorismate (pH 7.5, 25°C, mutant E313Q) [Meneely 2013]; 50.4 s-1 for chorismate (pH 7.5, 25°C, wild-type enzyme) [Meneely 2013]
kcat/KM in Pseudomonas aeruginosa: 0.0022 mM-1 s-1 for chorismate (pH 7.5, 25°C, mutant K221A) [Meneely 2013]; 0.0064 mM-1 s-1 for chorismate (pH 7.5, 25°C, mutant E313A) [Meneely 2013]; 0.06 mM-1 s-1 for chorismate (pH 7.5, 25°C, mutant E313Q) [Meneely 2013]; 57 mM-1 s-1 for chorismate (pH 7.5, 25°C, wild-type enzyme) [Meneely 2013]
Specific activity in Pseudomonas aeruginosa: 0.0017 µmol/min/mg [Gaille 2003]
Function in Pseudomonas aeruginosa: evolution (PchA is a member of the MST, i.e. menaquinone, siderophore and tryptophan, family of enzymes) [Meneely 2013]; solvent kinetic isotope effects, overview [Meneely 2013]; metabolism (the enzyme produces isochorismate for conversion to salicylate by isochorismate-pyruvate lyase, PchB, and incorporation into the pyochelin siderophore. Isochorismate synthase (PchA) and isochorismate-pyruvate lyase (PchB) from Pseudomonas aeurginosa are involved in the synthesis of the siderophore pyochelin) [Lamb 2011]; structure-function relationships of chorismate-utilizing enzymes, structure comparisons, overview. Isochorismate synthase cannot perform any pericyclic reaction. Residues K221 and E269 are general base and acid, respectively [Lamb 2011]; metabolism (the first committed step during the biosynthesis of siderophores, which are small molecules capable of chelating iron from the host organism, is the conversion of chorismate into isochorismate by isochorismate synthase (EC 5.4.4.2) and consequently to salicylate by isochorismate pyruvate-lyase (EC 4.2.99.21). Salicylate synthase converts chorismate into salicylate through a two-step reaction) [Svarcova 2015]; enzyme three-dimensional structure analysis, the lysine residue, Lys190, might be involved in the activation of water molecules and the subsequent nucleophilic attack on the C2 carbon of chorismate without directly involving the magnesium ion, participation of the Lys residue during the activation of the substrate or nucleophilic agent [Svarcova 2015]; physiological function (the enzyme is involved in the biosynthesis of pyochelin. Chorismate-utilizing enzymes (CUE) such as chorismate mutase, anthranilate synthase, chorismate pyruvate-lyase, 4-amino-4-deoxychorismate synthase, isochorismate synthase and salicylate synthase are responsible for converting chorismate into various products necessary for the survival of bacteria) [Svarcova 2015]
Variants in Pseudomonas aeruginosa: E269A (site-directed mutagenesis, the residue acts as general acid, inactive mutant) [Meneely 2013]; E313A (site-directed mutagenesis, the residue chelates Mg2+ and acts as general base, mutant with highly reduced activity compared to wild-type) [Meneely 2013]; E313Q (site-directed mutagenesis, the residue chelates Mg2+ and acts as general base, mutant with highly reduced activity compared to wild-type) [Meneely 2013]; K221A (site-directed mutagenesis, the residue acts as general base, mutant with highly reduced activity compared to wild-type) [Meneely 2013]
Subunits in Pseudomonas aeruginosa: monomer (1 * 50000, SDS-PAGE) [Gaille 2003]
Molecular weight in Pseudomonas aeruginosa: 48000-50000 Da (gel filtration) [Gaille 2003]; 50000 Da (native PAGE) [Gaille 2003]
pH optimum in Pseudomonas aeruginosa: 7 [Gaille 2003]; 7.5 (assay at) [Meneely 2013]
pH range in Pseudomonas aeruginosa: PchA pH rate profile, overview [Meneely 2013]
Temperature optimum in Pseudomonas aeruginosa: 25 °C (assay at) [Meneely 2013]
Cloning in Pseudomonas aeruginosa: gene pchA, overexpression of His-tagged enzyme in Escherichia coli strain BL21 (DE3) pLysS [Meneely 2013]
Purification in Pseudomonas aeruginosa: DEAE-Sepharose, Phenyl-Sepharose, Mono Q [Gaille 2003]; recombinant His-tagged enzyme from Escherichia coli strain BL21 (DE3) pLysS by nickel affinity chromatography, gel filtration, and ultrafitration [Meneely 2013]
Names used in Pseudomonas aeruginosa: PchA [Gaille 2003, Meneely 2013, Lamb 2011, Svarcova 2015]; salicylate biosynthesis isochorismate synthase (UniProt) [Svarcova 2015]

Protein in Mycobacterium tuberculosis: studied in [Harrison 2005, Liu 2015]; mbtI (P9WFX1) [Svarcova 2015]
Reaction and mechanism in Mycobacterium tuberculosis: chorismate = isochorismate (overall reaction, salicylate sythase converts chorismate into salicylate via an isochorismate intermediate. The isochorismatase activity of bifunctional enzyme MbtI requires Lys205, which nucleophilically activates a water molecule for attack on chorismate at C-6 and Glu252 that polarizes the C-4 hydroxyl-leaving group) [Liu 2015]
Natural substrates and products in Mycobacterium tuberculosis: the enzyme is essential for siderohore biosynthesis, first step in salicylate production [Harrison 2005]; Chorismate <=> Isochorismate [Svarcova 2015, Liu 2015]
Substrates and products in Mycobacterium tuberculosis: the bifunctional salicylate synthase converts chorismate into salicylate through a two-step reaction, exhibiting both isochorismate synthase (EC 5.4.4.2) and isochorismate lyase (EC 4.2.99.21) activities [Svarcova 2015, Liu 2015]
Metals and ions in Mycobacterium tuberculosis: Mg2+ (required) [Svarcova 2015, Liu 2015]
Inhibitors (-) in Mycobacterium tuberculosis: (4R,5R)-5-[(1-carboxyethenyl)oxy]-4-hydroxycyclohex-1-ene-1-carboxylic acid [Svarcova 2015]; inhibitor structure-function realtionship and molecular docking [Svarcova 2015]; (4R,5S,6R)-4-amino-5-(2-carboxyethyl)-6-hydroxycyclohex-1-ene carboxylic acid (transition-state inhibitor) [Liu 2015]; (4R,5S,6R)-4-amino-5-(2-carboxyethyl)-6-hydroxycyclohex-1-ene-1-carboxylic acid [Liu 2015]; (E)-1-(tert-butyldimethylsilyloxy)-1,3-butadiene [Liu 2015]; 3-[[(1Z)-1-carboxyprop-1-en-1-yl]oxy]-2-hydroxybenzoic acid [Liu 2015]; benzimidazole-2-thione (noncompetitive inhibitor with) [Liu 2015]; design, synthesis and biochemical evaluation of inhibitor 4 based on the putative transition-state (TS) for the isochorismatase partial reaction of MbtI. The inhibitor mimics the hypothesized charge build-up at C-4 of chorismate in the TS as well as C-O bond-formation at C-6. Another important design element of the inhibitor is replacement of the labile pyruvate side-chain in chorismate with a stable C-linked propionate isostere. Development of a stereocontrolled synthesis of the highly functionalized cyclohexene inhibitor that features an asymmetric aldol reaction using a titanium enolate, diastereoselective Grignard addition to a tert-butanesulfinyl aldimine, and ring closing olefin metathesis as key steps [Liu 2015]; oseltamivir (i.e. Tamiflu) [Liu 2015]
Ki in Mycobacterium tuberculosis: 0.0092 mM for benzimidazole-2-thione (pH 8.0, 37°C) [Liu 2015]; 0.011 mM for 3-[[(1Z)-1-carboxyprop-1-en-1-yl]oxy]-2-hydroxybenzoic acid (pH 8.0, 37°C) [Liu 2015]; 0.1 mM for (4R,5S,6R)-4-amino-5-(2-carboxyethyl)-6-hydroxycyclohex-1-ene-1-carboxylic acid (pH 8.0, 37°C) [Liu 2015]
Function in Mycobacterium tuberculosis: metabolism (the first committed step during the biosynthesis of siderophores, which are small molecules capable of chelating iron from the host organism, is the conversion of chorismate into isochorismate by isochorismate synthase (EC 5.4.4.2) and consequently to salicylate by isochorismate pyruvate-lyase (EC 4.2.99.21). the bifunctional salicylate synthase converts chorismate into salicylate through a two-step reaction, exhibiting both isochorismate synthase (EC 5.4.4.2) and isochorismate lyase (EC 4.2.99.21) activities) [Svarcova 2015]; physiological function (the enzyme is involved in the biosynthesis of the siderophore mycobactin. Chorismate-utilizing enzymes (CUE) such as chorismate mutase, anthranilate synthase, chorismate pyruvate-lyase, 4-amino-4-deoxychorismate synthase, isochorismate synthase and salicylate synthase are responsible for converting chorismate into various products necessary for the survival of bacteria) [Svarcova 2015]; metabolism (the bifunctional salicylate synthase converts chorismate into salicylate through a two-step reaction, exhibiting both isochorismate synthase (EC 5.4.4.2) and isochorismate lyase (EC 4.2.99.21) activities) [Liu 2015]; physiological function (mycobactins are small-molecule iron chelators (siderophores) produced by Mycobacterium tuberculosis (Mtb) for iron mobilization. Siderophores are small-molecule iron chelators that scavenge iron from host tissues and uptake of heme through a specialized heme receptor followed by heme degradation to release the iron. The bifunctional salicylate synthase MbtI catalyzes the first step of mycobactin biosynthesis through the conversion of the primary metabolite chorismate into salicylic acid via isochorismate) [Liu 2015]
Subunits in Mycobacterium tuberculosis: monomer (in solution) [Harrison 2005]
pH optimum in Mycobacterium tuberculosis: 8 (assay at) [Liu 2015]
Temperature optimum in Mycobacterium tuberculosis: 37 °C (assay at) [Liu 2015]
Crystal structure in Mycobacterium tuberculosis: sitting-drop vapur diffusion, crystals diffrect to a maximum resolution of 1.8 A. They belong to space group O2(1)2(1)2(1) with unit-cell parameters a = 51.8 A, b = 163.4 A, c = 194.9 A [Harrison 2005]
Cloning in Mycobacterium tuberculosis: overexpression in Escherichia coli BL21(DE3) [Harrison 2005]
Purification in Mycobacterium tuberculosis: recombinant [Harrison 2005]
Application in Mycobacterium tuberculosis: drug development (enzyme MbtI represents an appealing target for development of inhibitors of mycobactin biosynthesis since it is structurally and biochemically characterized, has no human orthologues, and is conditionally essential under iron-deficient conditions. Inhibitors are designed against the isochorismatase activity of the enzyme (EC 5.4.4.2)) [Liu 2015]
Names used in Mycobacterium tuberculosis: MbtI [Harrison 2005, Liu 2015]; salicylate synthase (EC 5.4.4.2 and 4.2.99.21) [Svarcova 2015, Liu 2015]; isochorismatase [Liu 2015]

Protein in Flavobacterium sp.: K3-15 [Schaaf 1993a, Schaaf 1993b]
Substrates and products in Flavobacterium sp.: Chorismate -> Isochorismate (r) [Schaaf 1993a]; Chorismate -> Isochorismate [Schaaf 1993b]
Metals and ions in Flavobacterium sp.: Mg2+ (absolute requirement) [Schaaf 1993a]; Mg2+ (optimal concentration for soluble enzyme: 5-20 mM. Optimal concentration for enzyme immobilized on CNBr-Sepharose or alkylamine glass: 2.5-5 mM. Activity of the soluble enzyme without Mg2+ is 5.5% of the activity without Mg2+) [Schaaf 1993a]
KM in Flavobacterium sp.: 0.076 mM for isochorismate (enzyme immobilized on alkylamine glass) [Schaaf 1993a]; 0.171 mM for isochorismate (enzyme immobilized on CNBr-Sepharose) [Schaaf 1993a]; 0.254 mM for isochorismate (soluble enzyme) [Schaaf 1993a, Schaaf 1993b]; 0.27 mM for chorismate (enzyme immobilized on CNBr-Sepharose) [Schaaf 1993a]; 0.313 mM for chorismate (enzyme immobilized on alkylamine glass) [Schaaf 1993a]; 0.35 mM for chorismate (soluble enzyme) [Schaaf 1993a, Schaaf 1993b]
Subunits in Flavobacterium sp.: monomer (1 * 36240, SDS-PAGE, a protein with MW 32770 also detected by SDS-PAGE is generated from the 36240 MW protein during the purification procedure) [Schaaf 1993b]
Molecular weight in Flavobacterium sp.: 36240 Da (1 * 36240, SDS-PAGE, a protein with MW 32770 also detected by SDS-PAGE is generated from the 36240 MW protein during the purification procedure) [Schaaf 1993b]; 45000 Da (gel filtration) [Schaaf 1993b]
pH optimum in Flavobacterium sp.: 7.4-8.5 (enzyme immobilized on alkylamine glass) [Schaaf 1993a]; 7.6-8.2 (enzyme immobilized on CNBr-Sepharose) [Schaaf 1993a]; 8 (soluble enzyme) [Schaaf 1993a]
Temperature optimum in Flavobacterium sp.: 42 °C (soluble enzyme) [Schaaf 1993a]; 60 °C (enzyme immobilized on CNBr-Sepharose or alkylamine glass) [Schaaf 1993a]
Thermal stability in Flavobacterium sp.: 4 °C (half-life of the enzyme immobilized on alkylamine glass: 210 days. Half-life of enzyme immobilized on CNBr Sepharose: 110 days) [Schaaf 1993a]; 37 °C (40 h, immobilized enzyme, stable) [Schaaf 1993a]
Stability in Flavobacterium sp.: stability of the enzyme is greatly increased by immobilization [Schaaf 1993a]

Protein in Galium mollugo: studied in [Leduc 1991, Leduc 1997]
Substrates and products in Galium mollugo: Chorismate -> Isochorismate [Leduc 1991, Leduc 1997]
Metals and ions in Galium mollugo: Mg2+ (absolute requirement) [Leduc 1991, Leduc 1997]
KM in Galium mollugo: 0.807 mM for chorismate [Leduc 1991, Leduc 1997]; 0.675 mM for isochorismate [Leduc 1997]
Source tissue in Galium mollugo: cell culture [Leduc 1991, Leduc 1997]
pH optimum in Galium mollugo: 7.8-7.9 [Leduc 1991]; 8 [Leduc 1997]
pH range in Galium mollugo: 5.5-8.8 (about 50% of maximal activity at pH 5.5 and at pH 8.8) [Leduc 1997]
Temperature optimum in Galium mollugo: 25 °C [Leduc 1991]
Stability in Galium mollugo: no activity in presence of 20 mM ascorbate or 5 mM thiourea. 43% decrease in activity in presence of 10 mM Cys [Leduc 1997]
Storage in Galium mollugo: 4°C or -20°C, 50% loss of activity after 4 days [Leduc 1997]
Purification in Galium mollugo: partial [Leduc 1991]

Protein in Scutellaria baicalensis: studied in [Su 2018]
Function in Scutellaria baicalensis: evolution (the predicted ICS protein has high amino acid sequence identity to its orthologues and possesses a conserved chorismate binding site belonging to the supergene family of chorismate binding proteins) [Su 2018]; metabolism (salicylic acid is synthesized via the phenylalanine lyase (PAL) and isochorismate synthase (ICS) pathways and can influence the stress response in plants by regulating certain secondary metabolites. Both free salicylate and total salicylate are positively correlated with PAL, ICS, and baicalin, but negatively correlated with baicalein, overview) [Su 2018]
Expression in Scutellaria baicalensis: down-regulated (expression of ICS is downregulated significantly by 67% under drought stress. ICS gene expression is upregulated after 0.140 mM salicylate treatment, but is downregulated following treatment with 0.070 or 0.280 mM salicylate. Treatment with 0.140 mM salicylate results in 1.81, 1.04, and 2.41fold increased expression at 24, 48, and 72 h, respectively. The lowest expression level in the 0.070 mM treatment is detected at 24 h and corresponds to a decrease of 99.4%, while the lowest level in the 0.280 mM is observed at 72 h and corresponds to a 66% decrease. A non-significant 1.04fold increase at 48 h constitutes the lowest expression level in the 0.140 mM treatment) [Su 2018]; up-regulated (expression of ICS is significantly upregulated by 38-53% under salt stress. ICS gene expression is upregulated after 0.140 mM salicylate treatment, but is downregulated following treatment with 0.070 or 0.280 mM salicylate. Treatment with 0.140 mM salicylate results in 1.81, 1.04, and 2.41fold increased expression at 24, 48, and 72 h, respectively. The lowest expression level in the 0.070 mM treatment is detected at 24 h and corresponds to a decrease of 99.4%, while the lowest level in the 0.280 mM is observed at 72 h and corresponds to a 66% decrease. A non-significant 1.04fold increase at 48 h constitutes the lowest expression level in the 0.140 mM treatment) [Su 2018]
Source tissue in Scutellaria baicalensis: flower [Su 2018]; inflorescence [Su 2018]
pH optimum in Scutellaria baicalensis: 7.5 (assay at) [Su 2018]
Temperature optimum in Scutellaria baicalensis: 30 °C (assay at) [Su 2018]
Cloning in Scutellaria baicalensis: gene ICS, DNA and amino acid sequence determination and analysis, sequence comparisons, real-time PCR enzyme expression analysis [Su 2018]
Names used in Scutellaria baicalensis: ICS [Su 2018]

Protein in Bacillus anthracis: Q81QQ0 (gene dhbC) [Domagalski 2013]
Natural substrates and products in Bacillus anthracis: Chorismate <=> Isochorismate [Domagalski 2013]
Metals and ions in Bacillus anthracis: Mg2+ (Mg2+-dependent catalytic mechanism) [Domagalski 2013]
Function in Bacillus anthracis: enzyme structure comparisons and analysis, active site structure, overview. Ala304 plays an important role in positioning the peptide-bond carbonyl, enabling the formation of a proper hydrogen bond to the isochorismate C2 hydroxyl [Domagalski 2013]; physiological function (the enzyme is essential for the biosynthesis of the siderophore bacillibactin by the pathogenic bacterium) [Domagalski 2013]
Subunits in Bacillus anthracis: enzyme structure comparisons and analysis, overview [Domagalski 2013]
Crystal structure in Bacillus anthracis: purified recombinant detagged selenomethionine-labeled enzyme, hanging drop vapor diffusion method, mixing of 0.002 ml of protein solution containing 16 mg/ml protein in 300 mM NaCl, 10 mM HEPES, pH 7.5, 0.5 mM TCEP, with 0.002 ml of well solution containing 2 M ammonium sulfate, 2% v/v PEG 400, 100 mM HEPES. pH 7.5, 50 mM Bis-Tris, pH 5.5, X-ray diffraction structure determination and analysis at 2.4 A resolution, single-wavelength anomalous diffraction [Domagalski 2013]
Cloning in Bacillus anthracis: gene dhbC, overexpression in Escherichia coli strain BL21-CodonPlus(DE3)-RIPL as His-tagged enzyme from vector pMCSG19c in fusion N-terminally with maltose binding protein and a Tobacco vein mottling virus protease cleaving site, the His-tag is cleavable by Tobacco etch virus protease, in M9 SeMET High-Yield growth medium [Domagalski 2013]
Purification in Bacillus anthracis: recombinant selenomethionine-substituted, His-tagged enzyme from Escherichia coli strain BL21-CodonPlus(DE3)-RIPL by nickel affinity chromatography, His-tag cleavage, and a second step of nickel affinity chromatography [Domagalski 2013]
Names used in Bacillus anthracis: DhbC [Domagalski 2013]

Protein in Yersinia pestis: studied in [Svarcova 2015]
Natural substrates and products in Yersinia pestis: Chorismate <=> Isochorismate [Svarcova 2015]
Substrates and products in Yersinia pestis: the bifunctional salicylate synthase converts chorismate into salicylate through a two-step reaction, exhibiting both isochorismate synthase (EC 5.4.4.2) and isochorismate lyase (EC 4.2.99.21) activities [Svarcova 2015]
Metals and ions in Yersinia pestis: Mg2+ (required) [Svarcova 2015]
Inhibitors (-) in Yersinia pestis: (4R,5R)-5-[(1-carboxyethenyl)oxy]-4-hydroxycyclohex-1-ene-1-carboxylic acid [Svarcova 2015]; inhibitor structure-function relationship and molecular docking [Svarcova 2015]
Function in Yersinia pestis: metabolism (the first committed step during the biosynthesis of siderophores, which are small molecules capable of chelating iron from the host organism, is the conversion of chorismate into isochorismate by isochorismate synthase (EC 5.4.4.2) and consequently to salicylate by isochorismate pyruvate-lyase (EC 4.2.99.21). the bifunctional salicylate synthase converts chorismate into salicylate through a two-step reaction, exhibiting both isochorismate synthase (EC 5.4.4.2) and isochorismate lyase (EC 4.2.99.21) activities) [Svarcova 2015]; physiological function (the enzyme is involved in the biosynthesis of the siderophore yersiniabactin. Chorismate-utilizing enzymes (CUE) such as chorismate mutase, anthranilate synthase, chorismate pyruvate-lyase, 4-amino-4-deoxychorismate synthase, isochorismate synthase and salicylate synthase are responsible for converting chorismate into various products necessary for the survival of bacteria) [Svarcova 2015]
Cloning in Yersinia pestis: sequence comparisons [Svarcova 2015]
Names used in Yersinia pestis: salicylate synthase (EC 5.4.4.2 and 4.2.99.21) [Svarcova 2015]

Protein in Yersinia enterocolitica: studied in [Svarcova 2015]
Natural substrates and products in Yersinia enterocolitica: Chorismate <=> Isochorismate [Svarcova 2015]
Substrates and products in Yersinia enterocolitica: the bifunctional salicylate synthase converts chorismate into salicylate through a two-step reaction, exhibiting both isochorismate synthase (EC 5.4.4.2) and isochorismate lyase (EC 4.2.99.21) activities [Svarcova 2015]
Metals and ions in Yersinia enterocolitica: Mg2+ (required) [Svarcova 2015]
Inhibitors (-) in Yersinia enterocolitica: (4R,5R)-5-[(1-carboxyethenyl)oxy]-4-hydroxycyclohex-1-ene-1-carboxylic acid [Svarcova 2015]; inhibitor structure-function relationship and molecular docking [Svarcova 2015]
Function in Yersinia enterocolitica: metabolism (the first committed step during the biosynthesis of siderophores, which are small molecules capable of chelating iron from the host organism, is the conversion of chorismate into isochorismate by isochorismate synthase (EC 5.4.4.2) and consequently to salicylate by isochorismate pyruvate-lyase (EC 4.2.99.21). the bifunctional salicylate synthase converts chorismate into salicylate through a two-step reaction, exhibiting both isochorismate synthase (EC 5.4.4.2) and isochorismate lyase (EC 4.2.99.21) activities) [Svarcova 2015]; physiological function (the enzyme is involved in the biosynthesis of the siderophore yersiniabactin. Chorismate-utilizing enzymes (CUE) such as chorismate mutase, anthranilate synthase, chorismate pyruvate-lyase, 4-amino-4-deoxychorismate synthase, isochorismate synthase and salicylate synthase are responsible for converting chorismate into various products necessary for the survival of bacteria) [Svarcova 2015]
Names used in Yersinia enterocolitica: salicylate synthase (EC 5.4.4.2 and 4.2.99.21) [Svarcova 2015]

Protein in Klebsiella aerogenes: studied in [Young 1969, Schaaf 1993b, Zamir 1991]
Substrates and products in Klebsiella aerogenes: Chorismate -> Isochorismate (r) [Young 1969]; Chorismate -> Isochorismate [Schaaf 1993b, Zamir 1991]
Metals and ions in Klebsiella aerogenes: Mg2+ (stimulates, optimal concentration: 2-5 mM) [Young 1969]
Inhibitors (-) in Klebsiella aerogenes: EDTA [Young 1969]
pH optimum in Klebsiella aerogenes: 8 [Young 1969]
pH range in Klebsiella aerogenes: 5.5-8.5 (pH 5.5: about 20% of maximal activity, pH 8.5: about 90% of maximal activity) [Young 1969]

Protein in Populus tremuloides: studied in [Yuan 2009]
Substrates and products in Populus tremuloides: Chorismate -> Isochorismate [Yuan 2009]
Function in Populus tremuloides: physiological function (Populus ICS primarily functions in phylloquinone biosynthesis) [Yuan 2009]
Localisation in Populus tremuloides: plastid [Yuan 2009]
Source tissue in Populus tremuloides: leaf [Yuan 2009]
Cloning in Populus tremuloides: expressed in Arabidopsis thaliana sid2-2 mutant [Yuan 2009]
Names used in Populus tremuloides: ICS [Yuan 2009]

Protein in Rubia tinctorum: studied in [Poulsen 1991]
Substrates and products in Rubia tinctorum: Chorismate -> Isochorismate [Poulsen 1991]
Specific activity in Rubia tinctorum: HPLC assay allows a rapid and accurate determination [Poulsen 1991]
Source tissue in Rubia tinctorum: cell culture [Poulsen 1991]
Stability in Rubia tinctorum: glycerol, EDTA and dithiothreitol stabilize [Poulsen 1991]
Storage in Rubia tinctorum: -80°C, stable for at least 2 months [Poulsen 1991]

Protein in Cyanidium caldarium: studied in [Wildermuth 2001]
Natural substrates and products in Cyanidium caldarium: Chorismate -> Isochorismate [Wildermuth 2001]
Localisation in Cyanidium caldarium: chloroplast [Wildermuth 2001]
Names used in Cyanidium caldarium: ICS [Wildermuth 2001]; ICS1 gene product [Wildermuth 2001]; isochorismate synthase [Wildermuth 2001]

Protein in Populus fremontii x Populus angustifolia: studied in [Yuan 2009]
Substrates and products in Populus fremontii x Populus angustifolia: Chorismate -> Isochorismate [Yuan 2009]
Function in Populus fremontii x Populus angustifolia: physiological function (Populus ICS primarily functions in phylloquinone biosynthesis) [Yuan 2009]
Localisation in Populus fremontii x Populus angustifolia: plastid [Yuan 2009]
Source tissue in Populus fremontii x Populus angustifolia: leaf [Yuan 2009]
Names used in Populus fremontii x Populus angustifolia: ICS [Yuan 2009]

Protein in Carthamus tinctorius: studied in [Sadeghi 2013]
Function in Carthamus tinctorius: metabolism (key enzyme in the isochorismate pathway) [Sadeghi 2013]
Expression in Carthamus tinctorius: up-regulated (the enzyme expression is induced after wounding, salt stress, and by salicylic acid) [Sadeghi 2013]
Cloning in Carthamus tinctorius: DNA and amino acid sequence determination and analysis, phylogenetic analysis [Sadeghi 2013]
Application in Carthamus tinctorius: agriculture (the enzyme can be considered in plant breeding programs for salinity tolerance as well as for pathogen resistance for the oilseed industrial medical plant Carthamus tinctorius) [Sadeghi 2013]
Names used in Carthamus tinctorius: ICS [Sadeghi 2013]

Protein in Morinda citrifolia: enzyme is found in anthraquinone-producing cell line, but not in a non-producing cell line [Poulsen 1991]
Substrates and products in Morinda citrifolia: Chorismate -> Isochorismate [Poulsen 1991]
Specific activity in Morinda citrifolia: HPLC assay allows a rapid and accurate determination [Poulsen 1991]
Source tissue in Morinda citrifolia: cell culture [Poulsen 1991]
Stability in Morinda citrifolia: glycerol, EDTA and dithiothreitol stabilize [Poulsen 1991]

References:
[Young 1969] Young, I.G.; Gibson, F. Regulation of the enzymes involved in the biosynthesis of 2,3-dihydroxybenzoic acid in Aerobacter aerogenes and Escherichia coli (1969), Biochim. Biophys. Acta, 177, 401-411.
[Schaaf 1993a] Schaaf, P.M.M.; Heide, L.E.; Leistner, E.W.; Tani, Y.; El-Olemy, M.M. Immobilization of isochorismate hydroxymutase. Comparison of native versus immobilized enzyme (1993), J. Nat. Prod., 56, 1304-1312.
[Schaaf 1993b] Schaaf, P.M.; Heide, L.E.; Leistner, E.W.; Tani, Y.; Karas, M.; Deutzmann, R. Properties of isochorismate hydroxymutase from Flavobacterium K3-15 (1993), J. Nat. Prod., 56, 1294-1303.
[Poulsen 1991] Poulsen, C.; van der Heijden, R.; Verpoorte, R. Assay of isochorismate synthase from plant cell cultures by high-performance liquid chromatography (1991), Phytochemistry, 30, 2873-2876.
[Leduc 1991] Leduc, C.; Ruhnau, P.; Leistner, E. Isochorismate hydroxymutase from Rubiaceae cell suspension culture (1991), Plant Cell Rep., 10, 334-337.
[Leduc 1997] Leduc, C.; Birgel, R.; Muller, R.; Leistner, E. Isochorismate hydroxymutase from a cell-suspension culture of Galium mollugo L. (1997), Planta, 202, 206-210.
[Zamir 1991] Zamir, L.O.; Devor, K.A.; Jensen, R.A.; Tiberio, R.; Sauriol, F.; Mamer, O. Biosynthesis of isochorismate in Klebsiella pneumonia: origin of O-2 (1991), Can. J. Microbiol., 37, 276-280.
[Gaille 2003] Gaille, C.; Reimmann, C.; Haas, D. Isochorismate synthase (PchA), the first and rate-limiting enzyme in salicylate biosynthesis of Pseudomonas aeruginosa (2003), J. Biol. Chem., 278, 16893-16898.
[Harrison 2005] Harrison, A.J.; Ramsay, R.J.; Baker, E.N.; Lott, J.S. Crystallization and preliminary x-ray crystallographic analysis of MbtI, a protein essential for siderophore biosynthesis in Mycobacterium tuberculosis (2005), Acta Crystallogr. Sect. F, F61, 121-123.
[Wildermuth 2001] Wildermuth, M.C.; Dewdney, J.; Wu, G.; Ausubel, F.M. Isochorismate synthase is required to synthesize salicylic acid for plant defence (2001), Nature, 414, 562-565.
[Yuan 2009] Yuan, Y.; Chung, J.D.; Fu, X.; Johnson, V.E.; Ranjan, P.; Booth, S.L.; Harding, S.A.; Tsai, C.J. Alternative splicing and gene duplication differentially shaped the regulation of isochorismate synthase in Populus and Arabidopsis (2009), Proc. Natl. Acad. Sci. USA, 106, 22020-22025.
[Domagalski 2013] Domagalski, M.J.; Tkaczuk, K.L.; Chruszcz, M.; Skarina, T.; Onopriyenko, O.; Cymborowski, M.; Grabowski, M.; Savchenko, A.; Minor, W. Structure of isochorismate synthase DhbC from Bacillus anthracis (2013), Acta Crystallogr. Sect. F, 69, 956-961.
[Meneely 2013] Meneely, K.M.; Luo, Q.; Dhar, P.; Lamb, A.L. Lysine221 is the general base residue of the isochorismate synthase from Pseudomonas aeruginosa (PchA) in a reaction that is diffusion limited (2013), Arch. Biochem. Biophys., 538, 49-56.
[Lamb 2011] Lamb, A.L. Pericyclic reactions catalyzed by chorismate-utilizing enzymes (2011), Biochemistry, 50, 7476-7483.
[Sadeghi 2013] Sadeghi, M.; Dehghan, S.; Fischer, R.; Wenzel, U.; Vilcinskas, A.; Kavousi, H.; Rahnamaeian, M. Isolation and characterization of isochorismate synthase and cinnamate 4-hydroxylase during salinity stress, wounding, and salicylic acid treatment in Carthamus tinctorius (2013), Plant Signal. Behav., 8, e27335 1-9.
[Svarcova 2015] Svarcova, M.; Kratky, M.; Vinsova, J. Investigation of potential inhibitors of chorismate-utilizing enzymes (2015), Curr. Med. Chem., 22, 1383-1399 .
[Liu 2015] Liu, Z.; Liu, F.; Aldrich, C.C.; J. Org. Chem. 80, 6545-6552 (2015) Stereocontrolled synthesis of a potential transition-state inhibitor of the salicylate synthase MbtI from Mycobacterium tuberculosis
[Su 2018] Su, H.; Song, S.; Yan, X.; Fang, L.; Zeng, B.; Zhu, Y. Endogenous salicylic acid shows different correlation with baicalin and baicalein in the medicinal plant Scutellaria baicalensis Georgi subjected to stress and exogenous salicylic acid (2018), PLoS ONE, 13, e0192114 .